L-methionine biosynthesis via salvage pathway in Drosophila mojavensis (Fruit fly)

Class: Amino-acid biosynthesis

Sub-pathway: L-methionine from S-methyl-5-thio-alpha-D-ribose 1-phosphate
Step 1 of 6: Methylthioribose-1-phosphate isomerase, gene GI10562, UniProt B4K8A4, EC 5.3.1.23
  5-(methylsulfanyl)-alpha-D-ribose 1-phosphate = 5-(methylsulfanyl)-D-ribulose 1-phosphate [RHEA:19989]
  Location: Cytoplasm. Nucleus
  Function: Catalyzes the interconversion of methylthioribose-1-phosphate (MTR-1-P) into methylthioribulose-1-phosphate (MTRu-1-P).
  Evidence for the pathway: by sequence model
Step 2 of 6: Probable methylthioribulose-1-phosphate dehydratase, gene GI14333, UniProt B4L8M2, EC 4.2.1.109
  5-(methylsulfanyl)-D-ribulose 1-phosphate = 5-methylsulfanyl-2,3-dioxopentyl phosphate + H2O [RHEA:15549]
  Cofactors: Zn(2+)
  Location: Cytoplasm
  Evidence for the pathway: by sequence model
Step 3 of 6: Enolase-phosphatase E1, gene GI10215, UniProt B4KCL9, EC 3.1.3.77
  5-methylsulfanyl-2,3-dioxopentyl phosphate + H2O = 1,2-dihydroxy-5-(methylsulfanyl)pent-1-en-3-one + phosphate [RHEA:21700]
  Cofactors: Mg(2+)
  Location: Cytoplasm. Nucleus
  Function: Bifunctional enzyme that catalyzes the enolization of 2,3-diketo-5-methylthiopentyl-1-phosphate (DK-MTP-1-P) into the intermediate 2-hydroxy-3-keto-5-methylthiopentenyl-1-phosphate (HK-MTPenyl-1-P), which is then dephosphorylated to form the acireductone 1,2-dihydroxy-3-keto-5-methylthiopentene (DHK-MTPene).
  Evidence for the pathway: by sequence model
Step 4 of 6: Enolase-phosphatase E1, gene GI10215, UniProt B4KCL9, EC 3.1.3.77
  5-methylsulfanyl-2,3-dioxopentyl phosphate + H2O = 1,2-dihydroxy-5-(methylsulfanyl)pent-1-en-3-one + phosphate [RHEA:21700]
  Cofactors: Mg(2+)
  Location: Cytoplasm. Nucleus
  Function: Bifunctional enzyme that catalyzes the enolization of 2,3-diketo-5-methylthiopentyl-1-phosphate (DK-MTP-1-P) into the intermediate 2-hydroxy-3-keto-5-methylthiopentenyl-1-phosphate (HK-MTPenyl-1-P), which is then dephosphorylated to form the acireductone 1,2-dihydroxy-3-keto-5-methylthiopentene (DHK-MTPene).
  Evidence for the pathway: by sequence model
